N,N'-diacetylchitobiose phosphorylase
Rhea reaction RHEA:32527

Enzyme classification: EC 2.4.1.280, N,N'-diacetylchitobiose phosphorylase
Equation: N,N'-diacetylchitobiose + phosphate = N-acetyl-alpha-D-glucosamine 1-phosphate + N-acetyl-D-glucosamine
Left side:
- N,N'-diacetylchitobiose: CHEBI:28681; formula C16H28N2O11, charge 0; SMILES CC(=O)N[C@H]1[C@H](O[C@H]2[C@H](O)[C@@H](NC(C)=O)C(O)O[C@@H]2CO)O[C@H](CO)[C@@H](O)[C@@H]1O
- phosphate [hydrogenphosphate]: CHEBI:43474; formula HO4P, charge -2; SMILES O=P([O-])([O-])O
Right side:
- N-acetyl-alpha-D-glucosamine 1-phosphate [N-acetyl-α-D-glucosamine 1-phosphate(2−)]: CHEBI:57776; formula C8H14NO9P, charge -2; SMILES CC(=O)N[C@H]1[C@@H](OP(=O)([O-])[O-])O[C@H](CO)[C@@H](O)[C@@H]1O
- N-acetyl-D-glucosamine: CHEBI:506227; formula C8H15NO6, charge 0; SMILES CC(=O)N[C@H]1C(O)O[C@H](CO)[C@@H](O)[C@@H]1O
Reaction SMILES (left to right): CC(=O)N[C@H]1[C@H](O[C@H]2[C@H](O)[C@@H](NC(C)=O)C(O)O[C@@H]2CO)O[C@H](CO)[C@@H](O)[C@@H]1O.O=P([O-])([O-])O>>CC(=O)N[C@H]1[C@@H](OP(=O)([O-])[O-])O[C@H](CO)[C@@H](O)[C@@H]1O.CC(=O)N[C@H]1C(O)O[C@H](CO)[C@@H](O)[C@@H]1O
Status: approved, chemically balanced.
Cross-references: KEGG R09942; MetaCyc RXN-12627

Enzymes curated in Swiss-Prot (2 proteins, 2 organisms):
- Vibrio furnissii: chbP, N,N'-diacetylchitobiose phosphorylase (Q9F8X1; experimental; PMID:10913116)
- Vibrio proteolyticus (Aeromonas proteolytica): chbP, N,N'-diacetylchitobiose phosphorylase (Q76IQ9; experimental; PMID:13678418)

Literature: PMID:15274915, PMID:13678418, PMID:10913116, PMID:17933912
